Organism: Homo sapiens
Source: UniProt tissue, tissue

Members (18):
- BCL11A, F11, GFI1B, GP5, GP6, HLA-E, ITGA2B, MMRN1, NBEAL2, PEAR1, RAP2C, SCIN, SERPINA5, SLC30A7, SLFN14, STXBP3, TSPAN9, TUBA8

Category: Megakaryocytes